Type: synthetic organic

Targets:
beta-secretase 1 [BACE1] (inhibitor, competitive, non-selective; pKi 8.8; human)
beta-secretase 1 [BACE1] (inhibitor, competitive, non-selective; pKi 9.5; human; PMID 34553947)
beta-secretase 2 [BACE2] (inhibitor, inhibition, family selective; pKi 9.4; human)
beta-secretase 2 [BACE2] (inhibitor, inhibition, non-selective; pKi 9.9; human; PMID 34553947)

Ligand: verubecestat